Organism: Psychromonas ingrahamii 37
Source: RegPrecise 3
Regulator type: RNA regulatory element
Size: 14 genes in 3 operons
Method: comparative genomics reconstruction; positions are relative to the first gene's start codon

Regulated operons:
Operon thiC-thiDE-thiF-thiS-thiG-thiH
  Element: GGCTCTTGTCGGAGC... at -221 (score 60)
  thiC (Ping_0360): Thiamin biosynthesis protein ThiC
  thiDE (Ping_0361): Phosphomethylpyrimidine kinase (EC 2.7.4.7) / Thiamin-phosphate pyrophosphorylase (EC 2.5.1.3)
  thiF (Ping_0362): Sulfur carrier protein adenylyltransferase ThiF
  thiS (Ping_0363): Sulfur carrier protein ThiS
  thiG (Ping_0364): Thiazole biosynthesis protein ThiG
  thiH (Ping_0365): Thiazole biosynthesis protein ThiH
Operon thiD-thiZ-thiX-thiY-tenA
  Element: GCAAATATAGTCGGG... at -173 (score 88.8)
  thiD (Ping_2378): Phosphomethylpyrimidine kinase (EC 2.7.4.7)
  thiZ (Ping_2377): Hydroxymethylpyrimidine ABC transporter, ATPase component
  thiX (Ping_2376): Hydroxymethylpyrimidine ABC transporter, transmembrane component
  thiY (Ping_2375): Hydroxymethylpyrimidine ABC transporter, substrate-binding component
  tenA (Ping_2374): Thiaminase II (EC 3.5.99.2)
Operon thiB-thiP-thiQ
  Element: CTTTCTCAACGGGGT... at -137 (score 64.2)
  thiB (Ping_0385): Thiamin ABC transporter, substrate-binding component
  thiP (Ping_0386): Thiamin ABC transporter, transmembrane component
  thiQ (Ping_0387): Thiamin ABC transporter, ATPase component

Regulon: TPP regulon
Biological process: Thiamine biosynthesis
Effector: Thiamine pyrophosphate
Regulator family: RF00059
Regulog: TPP - Psychromonadaceae/Aeromonadales
